Active Hexose Correlated Compound
Mus musculus, Comparative Toxicogenomics Database, MeSH C499366

Active Hexose Correlated Compound results in increased secretion of protein:
- Ifng, Il10, Il2, Il4, Il6, Tnf (PMID 15194672)

Active Hexose Correlated Compound results in decreased expression of mRNA:
- Il1b, Tnf (PMID 25186628)

Active Hexose Correlated Compound results in decreased phosphorylation of protein:
- Nfkbia, Stat4 (PMID 25186628)

Active Hexose Correlated Compound results in decreased activity of protein:
- Mpo (PMID 25186628)

Interactions in context:
- Active Hexose Correlated Compound results in increased expression of and results in increased secretion of IL6 protein (PMID 18304499)
- Active Hexose Correlated Compound results in increased expression of and results in increased secretion of TNF protein (PMID 18304499)

Effects on cell and tissue processes:
- Active Hexose Correlated Compound results in increased gamma-delta T cell proliferation, in T-Lymphocytes (PMID 19141700)
- Active Hexose Correlated Compound results in increased immunoglobulin production involved in immunoglobulin-mediated immune response (PMID 19141700)
- Active Hexose Correlated Compound affects lymphocyte homeostasis, in Lymphocytes (PMID 18304499)
- Active Hexose Correlated Compound affects monocyte homeostasis, in Monocytes (PMID 18304499)
- Active Hexose Correlated Compound results in increased positive regulation of adaptive immune response, in Lymphocytes (PMID 16362410)
- Active Hexose Correlated Compound results in increased positive regulation of cell population proliferation, in Spleen, Cells (PMID 15194672)
- Active Hexose Correlated Compound results in increased positive regulation of immune response, in Spleen (PMID 15194672)
- Active Hexose Correlated Compound results in increased positive regulation of innate immune response, in Lymphocytes (PMID 16362410)
- Active Hexose Correlated Compound results in increased positive regulation of natural killer cell activation, in Lung, Killer Cells, Natural (PMID 17056815)
- Active Hexose Correlated Compound results in increased positive regulation of natural killer cell activation, in Spleen, Killer Cells, Natural (PMID 17056815)
- Active Hexose Correlated Compound results in increased positive regulation of natural killer cell mediated cytotoxicity, in Spleen, Cells (PMID 25332990)
- Active Hexose Correlated Compound results in increased positive regulation of natural killer cell mediated cytotoxicity, in Spleen (PMID 17056815)
- Active Hexose Correlated Compound results in increased positive regulation of natural killer cell mediated cytotoxicity, in Lung (PMID 17056815)
- Active Hexose Correlated Compound results in increased positive regulation of nitric oxide biosynthetic process, in Peritoneum, Cells (PMID 15194672)
- Active Hexose Correlated Compound results in increased positive regulation of phagocytosis, in Blood, Monocytes (PMID 25332990)
- Active Hexose Correlated Compound results in increased positive regulation of phagocytosis, in Blood, Neutrophils (PMID 25332990)
- Active Hexose Correlated Compound results in increased positive regulation of T-helper 1 cell cytokine production, in Spleen, Cells (PMID 15194672)
- Active Hexose Correlated Compound affects regulation of interleukin-12 production, in Serum (PMID 11980361)
